Reaction catalysed:
- 3-phenylpyruvate = enol-phenylpyruvate
Rhea reactions: 3-phenylpyruvate = enol-phenylpyruvate (RHEA:17097)

Swiss-Prot proteins (17 in 17 organisms):
- Bos taurus (Bovine): MIF (P80177)
- Brugia malayi (Filarial nematode worm): Bm1_28435 (P91850)
- Gallus gallus (Chicken): MIF (Q02960)
- Homo sapiens (Human): MIF (P14174)
- Macaca fascicularis (Crab-eating macaque) (Cynomolgus monkey): MIF (Q4R549)
- Macaca mulatta (Rhesus macaque): MIF (Q6DN04)
- Meriones unguiculatus (Mongolian jird) (Gerbillus unguiculatus): MIF (O55052)
- Mus musculus (Mouse): Mif (P34884)
- Onchocerca volvulus: mif1 (Q963F7)
- Ovis aries (Sheep): MIF (Q1ZZU7)
- Rattus norvegicus (Rat): Mif (P30904)
- Sus scrofa (Pig): MIF (P80928)
- Trichinella spiralis (Trichina worm): P81529
- Trichuris trichiura (Whipworm) (Trichocephalus trichiurus): P81748
- Wuchereria bancrofti: MIF (O44786)
- Xenopus laevis (African clawed frog): mif (Q76BK2)
- Xenopus tropicalis (Western clawed frog) (Silurana tropicalis): mif (A9JSE7)

This is EC 5.3.2.1, phenylpyruvate tautomerase.
Other names: phenylpyruvate keto--enol tautomerase; phenylpyruvic keto--enol isomerase
Class: Isomerases (EC 5.-.-.-) > Intramolecular oxidoreductases (EC 5.3.-.-) > Interconverting keto- and enol-groups (EC 5.3.2.-)
Comments:
- Also acts on other arylpyruvates.
